Ortholog: muscarinic acetylcholine receptor M2
KEGG ortholog K04130
Symbol: CHRM2

Pathways:
  Calcium signaling pathway (map04020)
  cAMP signaling pathway (map04024)
  Neuroactive ligand-receptor interaction (map04080)
  Neuroactive ligand signaling (map04082)
  PI3K-Akt signaling pathway (map04151)
  Cholinergic synapse (map04725)
  Regulation of actin cytoskeleton (map04810)

Functional classification:
  KEGG Orthology (KO) > Brite Hierarchies > Protein families: signaling and cellular processes > G protein-coupled receptors
  G protein-coupled receptors > Rhodopsin family > Biogenic amine > Acetylcholine (muscarinic)

Genes in model organisms:
  Homo sapiens (human): CHRM2
  Mus musculus (house mouse): Chrm2
  Rattus norvegicus (rat): Chrm2
  Danio rerio (zebrafish): chrm2a, chrm2b

Cross-references:
  GO: 0016907

References:
  Gocayne J et al. Primary structure of rat cardiac beta-adrenergic and muscarinic cholinergic receptors obtained by automated DNA sequence analysis: further evidence for a multigene family. Proc Natl Acad Sci U S A 84:8296-300 (1987) PMID:2825184
